ASIC2: pathway-derived functional interactions
Reactome functional interaction network. Organism: Homo sapiens.

- ASIC2 is functionally linked, without direction, to [same complex, shared input] STOML3.
- ASIC2 is inhibited by (-) [inhibition] ASIC4.